Reaction: (2E)-geranyl diphosphate (MNXM100) + 3-[(Z)-2-isocyanoethenyl]-1H-indole (MNXM1100911) = 3-geranyl-3-[(Z)-2-isocyanoethenyl]-1H-indole (MNXM1108578) + diphosphate (MNXM11)
Mass and charge balanced.
Compounds:
- (2E)-geranyl diphosphate (MNXM100; chebi:58057), C10H17O7P2, charge -3, SMILES CC(C)=CCC/C(C)=C/COP(=O)([O-])OP(=O)([O-])[O-]
- 3-[(Z)-2-isocyanoethenyl]-1H-indole (MNXM1100911; seedM:cpd35643), C11H9N2, charge 1, SMILES C#[N+]/C=C\C1=CNC2=CC=CC=C12
- 3-geranyl-3-[(Z)-2-isocyanoethenyl]-1H-indole (MNXM1108578; seedM:cpd35844), C21H25N2, charge 1, SMILES C#[N+]/C=C\C1(C/C=C(\C)CCC=C(C)C)C=NC2=CC=CC=C21
- diphosphate (MNXM11; chebi:33019), HO7P2, charge -3, SMILES [H]OP(=O)([O-])OP(=O)([O-])[O-]

The same reaction in each source database:
- ModelSEED: Geranyldiphosphate + 3-[(Z)-2-isocyanoethenyl]-1H-indole = PPi + H+ + 3-geranyl-3-[(Z)-2-isocyanoethenyl]-1H-indole

Names: 3-geranyl-3-[(Z)-2-isocyanoethenyl]indole synthase
EC numbers: 2.5.1.146 (3-geranyl-3-[(Z)-2-isocyanoethenyl]indole synthase)
Source identifiers: ModelSEED rxn43506
MetaNetX MNXR185198
